SynGO synapse annotation of Arf6
GO-CAM causal activity model. Organism: Rattus norvegicus.
Rationale: Colocalisation of Arf6 with Homer puncta in double-immunolabeling of primary hippocampal neurons is indicative of postsynaptic localization. 17/02/2021 Dnyanada: Figure S3 shows that the anti-Arf6 antibody (AVIVA SYSTEM BIOLOGY, ARP54598-P050, 1:100) used in the study did not produce a signal in arf6-knockdown condition, and the effect was rescued indicating that the antibody might be specific for Arf6. Arf6 also colocalises with presynaptic markers: VGlut1 and synaptophysin and a separate annotation has been made for the term "presynapse" (SynGO ID:4129). Experimental description: M&M Hippocampal primary culture Pregnant rats were killed by inhalation of CO2, and 18-day-old embryos were immediately removed by Cesarean section.

Annotated activities:
1. activity of Arf6 [cell-based assay, confocal microscopy, immunodetection assay: PMID 26731518]
   occurs in: postsynapse (part of hippocampal formation) [PMID 26731518]

Gene products: Arf6